Relations of Homo sapiens REEP3 in Comparative Toxicogenomics Database, through Pathway Commons
Gene-to-gene relations here were derived automatically, often by joining two papers through a shared chemical. They need not mean that one gene acts on the other.

REEP3 has its expression controlled by TP53 [PMID 19363521].
REEP3 is affected by 5-aza-2'-deoxycytidine [PMID 19363521]; Arsenic [PMID 25304211]; Bisphenol B [PMID 34186270]; Enterolactone [PMID 19167446]; FR900359 [PMID 37730182]; Resveratrol [PMID 23557933]; Rosiglitazone [PMID 20847119]; aflatoxin B1 [PMID 27153756]; aristolochic acid A [PMID 33212167]; benzo[a]pyrene [PMID 26238291]; benzo[a]pyrene diol epoxide I [PMID 19150397]; bisphenol F [PMID 34186270]; caffeine [PMID 35688186]; coumarin [PMID 35688186]; coumestrol [PMID 19167446]; crocidolite asbestos [PMID 29523930]; cyclosporin A [PMID 20106945, 27989131]; ivermectin [PMID 32959892]; perfluorooctane-1-sulfonic acid [PMID 27153767]; pioglitazone [PMID 20847119]; quercetin [PMID 21632981]; quinolin-8-ol [PMID 21632981]; tert-butyl hydroperoxide [PMID 20847119]; troglitazone [PMID 20847119]; valproic acid [PMID 15901671, 23179753, 27188386].
REEP3 is affected by vorinostat [PMID 27188386].